7 alpha-hydroxy-3-oxo-4-cholestenoic acid
Danio rerio, Comparative Toxicogenomics Database, MeSH C056891

Effects on cell and tissue processes:
- [[chromic chloride results in increased abundance of Chromium] which affects bile acid metabolic process] which results in increased abundance of 7 alpha-hydroxy-3-oxo-4-cholestenoic acid, in Embryo, Nonmammalian (PMID 36727205)
- [[Potassium Dichromate results in increased abundance of Chromium] which affects bile acid metabolic process] which results in increased abundance of 7 alpha-hydroxy-3-oxo-4-cholestenoic acid, in Embryo, Nonmammalian (PMID 36727205)
